iB21_1397: Transport, Inner Membrane (part 2 of 2)
Organism: Escherichia coli BL21(DE3)
329 reactions and 247 genes.

171. L-isoleucine transport via ABC system (periplasm)
   ATP [cytosol] + H2O [cytosol] + L-Isoleucine [periplasm] => ADP [cytosol] + H+ [cytosol] + L-Isoleucine [cytosol] + Phosphate [cytosol]
   Genes: livF [B21_03256] and livG [B21_03257] and livH [B21_03259] and livJ [B21_03262] and livM [B21_03258]

172. L-isoleucine reversible transport via proton symport (periplasm)
   H+ [periplasm] + L-Isoleucine [periplasm] <=> H+ [cytosol] + L-Isoleucine [cytosol]
   Genes: brnQ [B21_00353]

173. Indole transport via proton symport, reversible (periplasm)
   H+ [periplasm] + Indole [periplasm] <=> H+ [cytosol] + Indole [cytosol]
   Genes: mtr [B21_02979]

174. L-leucine transport via ABC system (periplasm)
   ATP [cytosol] + H2O [cytosol] + L-Leucine [periplasm] => ADP [cytosol] + H+ [cytosol] + L-Leucine [cytosol] + Phosphate [cytosol]
   Genes: (livF [B21_03256] and livG [B21_03257] and livH [B21_03259] and livJ [B21_03262] and livM [B21_03258]) or (livF [B21_03256] and livG [B21_03257] and livH [B21_03259] and livK [B21_03260] and livM [B21_03258])

175. L-leucine reversible transport via proton symport (periplasm)
   H+ [periplasm] + L-Leucine [periplasm] <=> H+ [cytosol] + L-Leucine [cytosol]
   Genes: brnQ [B21_00353]

176. Glycine transport in via proton symport (periplasm)
   Glycine [periplasm] + H+ [periplasm] => Glycine [cytosol] + H+ [cytosol]
   Genes: cycA [B21_04043] or yeaV [B21_01759]

177. Glycine transport in via proton symport (periplasm)
   Glycine [periplasm] + H+ [periplasm] <=> Glycine [cytosol] + H+ [cytosol]

178. Glycine transport in via sodium symport (periplasm)
   Glycine [periplasm] + Sodium [periplasm] => Glycine [cytosol] + Sodium [cytosol]
   Genes: yaaJ [B21_00007]

179. Lipoate transport via proton symport (periplasm)
   H+ [periplasm] + Lipoate [periplasm] => H+ [cytosol] + Lipoate [cytosol]

180. L-Lyxose transport via proton symport (periplasm)
   H+ [periplasm] + L-Lyxose [periplasm] => H+ [cytosol] + L-Lyxose [cytosol]
   Genes: rhaT [B21_03742]

181. D-Malate transport via proton symport (2 H) (periplasm)
   2 H+ [periplasm] + D-Malate [periplasm] => 2 H+ [cytosol] + D-Malate [cytosol]
   Genes: dctA [B21_03329]

182. Maltohexaose transport via ABC system (periplasm)
   ATP [cytosol] + H2O [cytosol] + Maltohexaose [periplasm] => ADP [cytosol] + H+ [cytosol] + Maltohexaose [cytosol] + Phosphate [cytosol]
   Genes: malE [B21_03866] and malF [B21_03865] and malG [B21_03864] and malK [B21_03867]

183. Maltopentaose transport via ABC system (periplasm)
   ATP [cytosol] + H2O [cytosol] + Maltopentaose [periplasm] => ADP [cytosol] + H+ [cytosol] + Maltopentaose [cytosol] + Phosphate [cytosol]
   Genes: malE [B21_03866] and malF [B21_03865] and malG [B21_03864] and malK [B21_03867]

184. Maltotriose transport via ABC system (periplasm), EC 3.6.3
   ATP [cytosol] + H2O [cytosol] + Maltotriose [periplasm] => ADP [cytosol] + H+ [cytosol] + Maltotriose [cytosol] + Phosphate [cytosol]
   Genes: malE [B21_03866] and malF [B21_03865] and malG [B21_03864] and malK [B21_03867]

185. Maltotetraose transport via ABC system (periplasm), EC 3.6.3
   ATP [cytosol] + H2O [cytosol] + Maltotetraose [periplasm] => ADP [cytosol] + H+ [cytosol] + Maltotetraose [cytosol] + Phosphate [cytosol]
   Genes: malE [B21_03866] and malF [B21_03865] and malG [B21_03864] and malK [B21_03867]

186. Maltose transport via ABC system (periplasm), EC 3.6.3.19
   ATP [cytosol] + H2O [cytosol] + Maltose [periplasm] => ADP [cytosol] + H+ [cytosol] + Maltose [cytosol] + Phosphate [cytosol]
   Genes: malE [B21_03866] and malF [B21_03865] and malG [B21_03864] and malK [B21_03867]

187. Maltose transport via PEP:Pyr PTS (periplasm)
   Maltose [periplasm] + Phosphoenolpyruvate [cytosol] => Maltose 6'-phosphate [cytosol] + Pyruvate [cytosol]
   Genes: crr [B21_02278] and malX [B21_01580] and ptsH [B21_02276] and ptsI [B21_02277]

188. Mannose-6-phosphate transport via phosphate antiport (periplasm)
   D-Mannose 6-phosphate [periplasm] + 2 Phosphate [cytosol] => D-Mannose 6-phosphate [cytosol] + 2 Phosphate [periplasm]
   Genes: uhpT [B21_03492]

189. 2-O-alpha-mannosyl-D-glycerate transport via PEP:Pyr PTS (periplasm)
   2(alpha-D-Mannosyl)-D-glycerate [periplasm] + Phosphoenolpyruvate [cytosol] => 2(alpha-D-Mannosyl-6-phosphate)-D-glycerate [cytosol] + Pyruvate [cytosol]
   Genes: mngA [B21_00679] and ptsH [B21_02276] and ptsI [B21_02277]

190. D-mannose transport via PEP:Pyr PTS (periplasm)
   D-Mannose [periplasm] + Phosphoenolpyruvate [cytosol] => D-Mannose 6-phosphate [cytosol] + Pyruvate [cytosol]
   Genes: manX [B21_01775] and manY [B21_01776] and manZ [B21_01777] and ptsH [B21_02276] and ptsI [B21_02277]

191. Methanesulfonate transport via ABC system (periplasm)
   ATP [cytosol] + H2O [cytosol] + Methanesulfonate [periplasm] => ADP [cytosol] + H+ [cytosol] + Methanesulfonate [cytosol] + Phosphate [cytosol]
   Genes: ssuA [B21_00947] and ssuB [B21_00944] and ssuC [B21_00945]

192. Methanol reversible transport via diffusion (periplasm)
   Methanol [periplasm] <=> Methanol [cytosol]
   Genes: none (spontaneous)

193. Nicotinic acid uptake (periplasm)
   Nicotinate [periplasm] => Nicotinate [cytosol]

194. D-methionine transport via ABC system (periplasm)
   ATP [cytosol] + H2O [cytosol] + D-Methionine [periplasm] => ADP [cytosol] + H+ [cytosol] + D-Methionine [cytosol] + Phosphate [cytosol]
   Genes: metI [B21_00196] and metN [B21_00197] and metQ [B21_00195]

195. L-methionine S-oxide transport via ABC system (periplasm)
   ATP [cytosol] + H2O [cytosol] + L-Methionine Sulfoxide [periplasm] => ADP [cytosol] + H+ [cytosol] + L-Methionine Sulfoxide [cytosol] + Phosphate [cytosol]

196. L-methionine R-oxide transport via ABC system (periplasm)
   ATP [cytosol] + H2O [cytosol] + L-methionine-R-sulfoxide [periplasm] => ADP [cytosol] + H+ [cytosol] + L-methionine-R-sulfoxide [cytosol] + Phosphate [cytosol]

197. L-methionine transport via ABC system (periplasm)
   ATP [cytosol] + H2O [cytosol] + L-Methionine [periplasm] => ADP [cytosol] + H+ [cytosol] + L-Methionine [cytosol] + Phosphate [cytosol]
   Genes: metI [B21_00196] and metN [B21_00197] and metQ [B21_00195]

198. NMN permease (periplasm)
   NMN [periplasm] => NMN [cytosol]
   Genes: pnuC [B21_00693]

199. NMN transport via NMN glycohydrolase (periplasm), EC 3.2.2.14
   H2O [cytosol] + NMN [periplasm] => H+ [cytosol] + Nicotinamide [cytosol] + Alpha-D-Ribose 5-phosphate [cytosol]

200. Guanosine transport in via proton symport (periplasm)
   Guanosine [periplasm] + H+ [periplasm] => Guanosine [cytosol] + H+ [cytosol]
   Genes: nupG [B21_02757]

201. Orotate transport via proton symport (2 H) (periplasm)
   2 H+ [periplasm] + Orotate [periplasm] => 2 H+ [cytosol] + Orotate [cytosol]
   Genes: dctA [B21_03329]

202. Phosphatidylglycerol transport via ABC system (n-C12:0, periplasm)
   ATP [cytosol] + H2O [cytosol] + Phosphatidylglycerol (didodecanoyl, n-C12:0) [cytosol] => ADP [cytosol] + H+ [cytosol] + Phosphatidylglycerol (didodecanoyl, n-C12:0) [periplasm] + Phosphate [cytosol]
   Genes: msbA [B21_00925]

203. Phosphatidylglycerol transport via ABC system (n-C14:0, periplasm)
   ATP [cytosol] + H2O [cytosol] + Phosphatidylglycerol (ditetradecanoyl, n-C14:0) [cytosol] => ADP [cytosol] + H+ [cytosol] + Phosphatidylglycerol (ditetradecanoyl, n-C14:0) [periplasm] + Phosphate [cytosol]
   Genes: msbA [B21_00925]

204. Phosphatidylglycerol transport via ABC system (n-C14:1, periplasm)
   ATP [cytosol] + H2O [cytosol] + Phosphatidylglycerol (ditetradec-7-enoyl, n-C14:1) [cytosol] => ADP [cytosol] + H+ [cytosol] + Phosphatidylglycerol (ditetradec-7-enoyl, n-C14:1) [periplasm] + Phosphate [cytosol]
   Genes: msbA [B21_00925]

205. Phosphatidylglycerol transport via ABC system (n-C16:0, periplasm)
   ATP [cytosol] + H2O [cytosol] + Phosphatidylglycerol (dihexadecanoyl, n-C16:0) [cytosol] => ADP [cytosol] + H+ [cytosol] + Phosphatidylglycerol (dihexadecanoyl, n-C16:0) [periplasm] + Phosphate [cytosol]
   Genes: msbA [B21_00925]

206. Phosphatidylglycerol transport via ABC system (n-C16:1, periplasm)
   ATP [cytosol] + H2O [cytosol] + Phosphatidylglycerol (dihexadec-9-enoyl, n-C16:1) [cytosol] => ADP [cytosol] + H+ [cytosol] + Phosphatidylglycerol (dihexadec-9-enoyl, n-C16:1) [periplasm] + Phosphate [cytosol]
   Genes: msbA [B21_00925]

207. Phosphatidylglycerol transport via ABC system (n-C18:0, periplasm)
   ATP [cytosol] + H2O [cytosol] + Phosphatidylglycerol (dioctadecanoyl, n-C18:0) [cytosol] => ADP [cytosol] + H+ [cytosol] + Phosphatidylglycerol (dioctadecanoyl, n-C18:0) [periplasm] + Phosphate [cytosol]
   Genes: msbA [B21_00925]

208. Phosphatidate transport via ABC system (n-C12:0, periplasm)
   ATP [cytosol] + H2O [cytosol] + 1,2-didodecanoyl-sn-glycerol 3-phosphate [cytosol] => ADP [cytosol] + H+ [cytosol] + 1,2-didodecanoyl-sn-glycerol 3-phosphate [periplasm] + Phosphate [cytosol]
   Genes: msbA [B21_00925]

209. Phosphatidate transport via ABC system (n-C14:0, periplasm)
   ATP [cytosol] + H2O [cytosol] + 1,2-ditetradecanoyl-sn-glycerol 3-phosphate [cytosol] => ADP [cytosol] + H+ [cytosol] + 1,2-ditetradecanoyl-sn-glycerol 3-phosphate [periplasm] + Phosphate [cytosol]
   Genes: msbA [B21_00925]

210. Phosphatidylglycerol transport via ABC system (n-C18:1, periplasm)
   ATP [cytosol] + H2O [cytosol] + Phosphatidylglycerol (dioctadec-11-enoyl, n-C18:1) [cytosol] => ADP [cytosol] + H+ [cytosol] + Phosphatidylglycerol (dioctadec-11-enoyl, n-C18:1) [periplasm] + Phosphate [cytosol]
   Genes: msbA [B21_00925]

211. Phosphatidate transport via ABC system (n-C14:1, periplasm)
   ATP [cytosol] + H2O [cytosol] + 1,2-ditetradec-7-enoyl-sn-glycerol 3-phosphate [cytosol] => ADP [cytosol] + H+ [cytosol] + 1,2-ditetradec-7-enoyl-sn-glycerol 3-phosphate [periplasm] + Phosphate [cytosol]
   Genes: msbA [B21_00925]

212. Phosphatidate transport via ABC system (n-C16:0, periplasm)
   ATP [cytosol] + H2O [cytosol] + 1,2-dihexadecanoyl-sn-glycerol 3-phosphate [cytosol] => ADP [cytosol] + H+ [cytosol] + 1,2-dihexadecanoyl-sn-glycerol 3-phosphate [periplasm] + Phosphate [cytosol]
   Genes: msbA [B21_00925]

213. Phosphatidate transport via ABC system (n-C16:1, periplasm)
   ATP [cytosol] + H2O [cytosol] + 1,2-dihexadec-9-enoyl-sn-glycerol 3-phosphate [cytosol] => ADP [cytosol] + H+ [cytosol] + 1,2-dihexadec-9-enoyl-sn-glycerol 3-phosphate [periplasm] + Phosphate [cytosol]
   Genes: msbA [B21_00925]

214. Phosphatidate transport via ABC system (n-C18:0, periplasm)
   ATP [cytosol] + H2O [cytosol] + 1,2-dioctadecanoyl-sn-glycerol 3-phosphate [cytosol] => ADP [cytosol] + H+ [cytosol] + 1,2-dioctadecanoyl-sn-glycerol 3-phosphate [periplasm] + Phosphate [cytosol]
   Genes: msbA [B21_00925]

215. Phosphatidate transport via ABC system (n-C18:1, periplasm)
   ATP [cytosol] + H2O [cytosol] + 1,2-dioctadec-11-enoyl-sn-glycerol 3-phosphate [cytosol] => ADP [cytosol] + H+ [cytosol] + 1,2-dioctadec-11-enoyl-sn-glycerol 3-phosphate [periplasm] + Phosphate [cytosol]
   Genes: msbA [B21_00925]

216. Phenylacetaldehyde reversible transport via proton symport (periplasm)
   H+ [periplasm] + Phenylacetaldehyde [periplasm] <=> H+ [cytosol] + Phenylacetaldehyde [cytosol]

217. Phosphatidylglycerophosphate transport via ABC system (n-C12:0, periplasm)
   ATP [cytosol] + H2O [cytosol] + Phosphatidylglycerophosphate (didodecanoyl, n-C12:0) [cytosol] => ADP [cytosol] + H+ [cytosol] + Phosphatidylglycerophosphate (didodecanoyl, n-C12:0) [periplasm] + Phosphate [cytosol]
   Genes: msbA [B21_00925]

218. Phosphatidylglycerophosphate transport via ABC system (n-C14:0, periplasm)
   ATP [cytosol] + H2O [cytosol] + Phosphatidylglycerophosphate (ditetradecanoyl, n-C14:0) [cytosol] => ADP [cytosol] + H+ [cytosol] + Phosphatidylglycerophosphate (ditetradecanoyl, n-C14:0) [periplasm] + Phosphate [cytosol]
   Genes: msbA [B21_00925]

219. Phosphatidylglycerophosphate transport via ABC system (n-C14:1, periplasm)
   ATP [cytosol] + H2O [cytosol] + Phosphatidylglycerophosphate (ditetradec-7-enoyl, n-C14:1) [cytosol] => ADP [cytosol] + H+ [cytosol] + Phosphatidylglycerophosphate (ditetradec-7-enoyl, n-C14:1) [periplasm] + Phosphate [cytosol]
   Genes: msbA [B21_00925]

220. Phosphatidylglycerophosphate transport via ABC system (n-C16:0, periplasm)
   ATP [cytosol] + H2O [cytosol] + Phosphatidylglycerophosphate (dihexadecanoyl, n-C16:0) [cytosol] => ADP [cytosol] + H+ [cytosol] + Phosphatidylglycerophosphate (dihexadecanoyl, n-C16:0) [periplasm] + Phosphate [cytosol]
   Genes: msbA [B21_00925]

221. Phosphatidylglycerophosphate transport via ABC system (n-C16:1, periplasm)
   ATP [cytosol] + H2O [cytosol] + Phosphatidylglycerophosphate (dihexadec-9-enoyl, n-C16:1) [cytosol] => ADP [cytosol] + H+ [cytosol] + Phosphatidylglycerophosphate (dihexadec-9-enoyl, n-C16:1) [periplasm] + Phosphate [cytosol]
   Genes: msbA [B21_00925]

222. Phosphatidylglycerophosphate transport via ABC system (n-C18:0, periplasm)
   ATP [cytosol] + H2O [cytosol] + Phosphatidylglycerophosphate (dioctadecanoyl, n-C18:0) [cytosol] => ADP [cytosol] + H+ [cytosol] + Phosphatidylglycerophosphate (dioctadecanoyl, n-C18:0) [periplasm] + Phosphate [cytosol]
   Genes: msbA [B21_00925]

223. Phosphatidylglycerophosphate transport via ABC system (n-C18:1, periplasm)
   ATP [cytosol] + H2O [cytosol] + Phosphatidylglycerophosphate (dioctadec-11-enoyl, n-C18:1) [cytosol] => ADP [cytosol] + H+ [cytosol] + Phosphatidylglycerophosphate (dioctadec-11-enoyl, n-C18:1) [periplasm] + Phosphate [cytosol]
   Genes: msbA [B21_00925]

224. Phosphatidylethanolamine transport via ABC system (n-C12:0, periplasm)
   ATP [cytosol] + H2O [cytosol] + Phosphatidylethanolamine (didodecanoyl, n-C12:0) [cytosol] => ADP [cytosol] + H+ [cytosol] + Phosphatidylethanolamine (didodecanoyl, n-C12:0) [periplasm] + Phosphate [cytosol]
   Genes: msbA [B21_00925]

225. Phosphatidylethanolamine transport via ABC system (n-C14:0, periplasm)
   ATP [cytosol] + H2O [cytosol] + Phosphatidylethanolamine (ditetradecanoyl, n-C14:0) [cytosol] => ADP [cytosol] + H+ [cytosol] + Phosphatidylethanolamine (ditetradecanoyl, n-C14:0) [periplasm] + Phosphate [cytosol]
   Genes: msbA [B21_00925]

226. Phosphatidylethanolamine transport via ABC system (n-C14:1, periplasm)
   ATP [cytosol] + H2O [cytosol] + Phosphatidylethanolamine (ditetradec-7-enoyl, n-C14:1) [cytosol] => ADP [cytosol] + H+ [cytosol] + Phosphatidylethanolamine (ditetradec-7-enoyl, n-C14:1) [periplasm] + Phosphate [cytosol]
   Genes: msbA [B21_00925]

227. Phosphatidylethanolamine transport via ABC system (n-C16:0, periplasm)
   ATP [cytosol] + H2O [cytosol] + Phosphatidylethanolamine (dihexadecanoyl, n-C16:0) [cytosol] => ADP [cytosol] + H+ [cytosol] + Phosphatidylethanolamine (dihexadecanoyl, n-C16:0) [periplasm] + Phosphate [cytosol]
   Genes: msbA [B21_00925]

228. Phosphatidylethanolamine transport via ABC system (n-C16:1, periplasm)
   ATP [cytosol] + H2O [cytosol] + Phosphatidylethanolamine (dihexadec-9enoyl, n-C16:1) [cytosol] => ADP [cytosol] + H+ [cytosol] + Phosphatidylethanolamine (dihexadec-9enoyl, n-C16:1) [periplasm] + Phosphate [cytosol]
   Genes: msbA [B21_00925]

229. Phosphatidylethanolamine transport via ABC system (n-C18:0, periplasm)
   ATP [cytosol] + H2O [cytosol] + Phosphatidylethanolamine (dioctadecanoyl, n-C18:0) [cytosol] => ADP [cytosol] + H+ [cytosol] + Phosphatidylethanolamine (dioctadecanoyl, n-C18:0) [periplasm] + Phosphate [cytosol]
   Genes: msbA [B21_00925]

230. Protoheme transport via ABC system (periplasm), EC 3.6.3.41
   ATP [cytosol] + H2O [cytosol] + Protoheme [cytosol] => ADP [cytosol] + H+ [cytosol] + Protoheme [periplasm] + Phosphate [cytosol]
   Genes: ccmA [B21_02087] and ccmB [B21_02086] and ccmC [B21_02085] and ccmD [B21_02084] and ccmE [B21_02083]

231. Phosphatidylethanolamine transport via ABC system (n-C18:1, periplasm)
   ATP [cytosol] + H2O [cytosol] + Phosphatidylethanolamine (dioctadec-11-enoyl, n-C18:1) [cytosol] => ADP [cytosol] + H+ [cytosol] + Phosphatidylethanolamine (dioctadec-11-enoyl, n-C18:1) [periplasm] + Phosphate [cytosol]
   Genes: msbA [B21_00925]

232. L-phenylalanine reversible transport via proton symport (periplasm)
   H+ [periplasm] + L-Phenylalanine [periplasm] <=> H+ [cytosol] + L-Phenylalanine [cytosol]
   Genes: yddG [B21_01443] or aroP [B21_00110] or pheP [B21_00526]

233. 3-phenylpropionate transport via proton symport, reversible (periplasm)
   H+ [periplasm] + Phenylpropanoate [periplasm] <=> H+ [cytosol] + Phenylpropanoate [cytosol]
   Genes: hcaT [B21_02392]

234. L-Prolinylglycine (Pro-Gly) transport via ABC system (periplasm)
   ATP [cytosol] + H2O [cytosol] + L-Prolinylglycine [periplasm] => ADP [cytosol] + H+ [cytosol] + Phosphate [cytosol] + L-Prolinylglycine [cytosol]
   Genes: dppA [B21_03346] and dppB [B21_03345] and dppC [B21_03344] and dppD [B21_03343] and dppF [B21_03342]

235. Putrescine transport in via proton symport
   H+ [periplasm] + Putrescine [periplasm] => H+ [cytosol] + Putrescine [cytosol]
   Genes: puuP [B21_01284] or potE [B21_00640]

236. Putrescine/ornithine antiporter (periplasm)
   Ornithine [cytosol] + Putrescine [periplasm] <=> Ornithine [periplasm] + Putrescine [cytosol]
   Genes: potE [B21_00640]

237. Arginine/ornithine antiporter (periplasm)
   L-Arginine [periplasm] + Ornithine [cytosol] <=> L-Arginine [cytosol] + Ornithine [periplasm]
   Genes: ydgI [B21_01564]

238. Arginine/agmatine antiport (periplasm)
   Agmatine [cytosol] + L-Arginine [periplasm] <=> Agmatine [periplasm] + L-Arginine [cytosol]
   Genes: adiC [B21_03947]

239. L-arginine transport out via proton antiport (cytoplasm to periplasm)
   L-Arginine [cytosol] + H+ [periplasm] => L-Arginine [periplasm] + H+ [cytosol]
   Genes: argO [B21_02717]

240. L-arginine transport via ABC system (periplasm), EC 3.6.3.21
   L-Arginine [periplasm] + ATP [cytosol] + H2O [cytosol] => ADP [cytosol] + L-Arginine [cytosol] + H+ [cytosol] + Phosphate [cytosol]
   Genes: (argT [B21_02195] and hisM [B21_02192] and hisP [B21_02191] and hisQ [B21_02193]) or (artI [B21_00874] and artJ [B21_00871] and artM [B21_00872] and artP [B21_00875] and artQ [B21_00873])

241. Ornithine transport via ABC system (periplasm), EC 3.6.3.21
   ATP [cytosol] + H2O [cytosol] + Ornithine [periplasm] => ADP [cytosol] + H+ [cytosol] + Ornithine [cytosol] + Phosphate [cytosol]
   Genes: argT [B21_02195] and hisM [B21_02192] and hisP [B21_02191] and hisQ [B21_02193]

242. L-proline transport via ABC system (periplasm)
   ATP [cytosol] + H2O [cytosol] + L-Proline [periplasm] => ADP [cytosol] + H+ [cytosol] + Phosphate [cytosol] + L-Proline [cytosol]
   Genes: proV [B21_02497] and proW [B21_02498] and proX [B21_02499]

243. L-proline reversible transport via proton symport (periplasm)
   H+ [periplasm] + L-Proline [periplasm] <=> H+ [cytosol] + L-Proline [cytosol]
   Genes: proP [B21_03943]

244. Na+/Proline-L symporter (periplasm)
   Sodium [periplasm] + L-Proline [periplasm] => Sodium [cytosol] + L-Proline [cytosol]
   Genes: putP [B21_01025]

245. Psicoselysine transport via proton symport (periplasm)
   H+ [periplasm] + Psicoselysine [periplasm] => H+ [cytosol] + Psicoselysine [cytosol]
   Genes: frlA [B21_03173]

246. Pantothenate sodium symporter (periplasm)
   Sodium [periplasm] + (R)-Pantothenate [periplasm] => Sodium [cytosol] + (R)-Pantothenate [cytosol]
   Genes: panF [B21_03067]

247. Propanal transport via channel (periplasm)
   Propanal [cytosol] <=> Propanal [periplasm]

248. Na+/Propionate symporter (periplasm)
   Sodium [periplasm] + Propionate (n-C3:0) [periplasm] => Sodium [cytosol] + Propionate (n-C3:0) [cytosol]
   Genes: putP [B21_01025]

249. Putrescine transport via ABC system (periplasm), EC 3.6.3.31
   ATP [cytosol] + H2O [cytosol] + Putrescine [periplasm] => ADP [cytosol] + H+ [cytosol] + Phosphate [cytosol] + Putrescine [cytosol]
   Genes: (potF [B21_00865] and potG [B21_00866] and potH [B21_00867] and potI [B21_00868]) or (potA [B21_01132] and potB [B21_01131] and potC [B21_01130] and potD [B21_01129]) or (ydcS [B21_01408] and ydcT [B21_01409] and ydcU [B21_01410] and ydcV [B21_01411])

250. L-serine reversible transport via proton symport (periplasm)
   H+ [periplasm] + L-Serine [periplasm] <=> H+ [cytosol] + L-Serine [cytosol]
   Genes: sdaC [B21_02603] or tdcC [B21_02934]

251. L-serine via sodium symport (periplasm)
   Sodium [periplasm] + L-Serine [periplasm] => Sodium [cytosol] + L-Serine [cytosol]
   Genes: sstT [B21_02909]

252. Shikimate transport in via proton symport (periplasm)
   H+ [periplasm] + Shikimate [periplasm] => H+ [cytosol] + Shikimate [cytosol]
   Genes: shiA [B21_01882]

253. D-sorbitol transport via PEP:Pyr PTS (periplasm)
   Phosphoenolpyruvate [cytosol] + D-Sorbitol [periplasm] => Pyruvate [cytosol] + D-Sorbitol 6-phosphate [cytosol]
   Genes: ptsH [B21_02276] and ptsI [B21_02277] and srlA [B21_02517] and srlB [B21_02519] and srlE [B21_02518]

254. Pyridoxamine import
   Pyridoxamine [periplasm] => Pyridoxamine [cytosol]

255. D-tartrate transport via proton symport (3 H) (periplasm)
   3 H+ [periplasm] + D-tartrate [periplasm] => 3 H+ [cytosol] + D-tartrate [cytosol]
   Genes: dcuB [B21_03955]

256. Taurine transport via ABC system (periplasm), EC 3.6.3.36
   ATP [cytosol] + H2O [cytosol] + Taurine [periplasm] => ADP [cytosol] + H+ [cytosol] + Phosphate [cytosol] + Taurine [cytosol]
   Genes: tauA [B21_00319] and tauB [B21_00320] and tauC [B21_00321]

257. Sucrose transport via PEP:Pyr  (periplasm)
   Phosphoenolpyruvate [cytosol] + Sucrose [periplasm] => Pyruvate [cytosol] + Sucrose 6-phosphate [cytosol]
   Genes: crr [B21_02278] and murP [B21_02290] and ptsH [B21_02276] and ptsI [B21_02277]

258. Sulfoacetate transport via ABC system (periplasm)
   ATP [cytosol] + H2O [cytosol] + Sulfoacetate [periplasm] => ADP [cytosol] + H+ [cytosol] + Phosphate [cytosol] + Sulfoacetate [cytosol]
   Genes: ssuA [B21_00947] and ssuB [B21_00944] and ssuC [B21_00945]

259. Thiol:disulfide reductase (DsbC)
   Protein disulfide isomerase II (oxidized) [periplasm] + Fused thiol:disulfide interchange protein (reduced) [cytosol] => Protein disulfide isomerase II (reduced) [periplasm] + Fused thiol:disulfide interchange protein (oxidized) [cytosol]
   Genes: dsbC [B21_02688] and dipZ [B21_03968]

260. Thiol:disulfide reductase (DsbG)
   Fused thiol:disulfide interchange protein (reduced) [cytosol] + Periplasmic disulfide isomerase/thiol-disulphide oxidase (oxidized) [periplasm] => Fused thiol:disulfide interchange protein (oxidized) [cytosol] + Periplasmic disulfide isomerase/thiol-disulphide oxidase (reduced) [periplasm]
   Genes: dipZ [B21_03968] and dsbG [B21_00562]

261. Thymidine transport in via proton symport (periplasm)
   H+ [periplasm] + Thymidine [periplasm] => H+ [cytosol] + Thymidine [cytosol]
   Genes: nupC [B21_02263] or nupG [B21_02757]

262. Thiamine transport via ABC system (periplasm)
   ATP [cytosol] + H2O [cytosol] + Thiamin [periplasm] => ADP [cytosol] + H+ [cytosol] + Phosphate [cytosol] + Thiamin [cytosol]
   Genes: tbpA [B21_00069] and thiP [B21_00068] and thiQ [B21_00067]

263. Pyridoxine import
   Pyridoxine [periplasm] => Pyridoxine [cytosol]

264. Trehalose transport via PEP:Pyr PTS (periplasm), EC 2.7.1.69
   Phosphoenolpyruvate [cytosol] + Trehalose [periplasm] => Pyruvate [cytosol] + Alpha,alpha'-Trehalose 6-phosphate [cytosol]
   Genes: crr [B21_02278] and ptsH [B21_02276] and ptsI [B21_02277] and treB [B21_04072]

265. Thymine transport out via proton antiport (periplasm)
   H+ [periplasm] + Thymine [cytosol] => H+ [cytosol] + Thymine [periplasm]

266. L-tryptophan reversible transport via proton symport (periplasm)
   H+ [periplasm] + L-Tryptophan [periplasm] <=> H+ [cytosol] + L-Tryptophan [cytosol]
   Genes: mtr [B21_02979] or tnaB [B21_03537] or yddG [B21_01443] or aroP [B21_00110]

267. Pyridoxal import
   Pyridoxal [periplasm] => Pyridoxal [cytosol]

268. L-tyrosine reversible transport via proton symport (periplasm)
   H+ [periplasm] + L-Tyrosine [periplasm] <=> H+ [cytosol] + L-Tyrosine [cytosol]
   Genes: yddG [B21_01443] or tyrP [B21_01864] or aroP [B21_00110] or pheP [B21_00526]

269. Uracil transport in via proton symport (periplasm)
   H+ [periplasm] + Uracil [periplasm] => H+ [cytosol] + Uracil [cytosol]
   Genes: uraA [B21_02351]

270. Uracil transport in via proton symport (periplasm)
   H+ [periplasm] + Uracil [periplasm] <=> H+ [cytosol] + Uracil [cytosol]
   Genes: rutG [B21_01016]

271. L-xylulose transport in via proton symport (periplasm)
   H+ [periplasm] + L-Xylulose [periplasm] => H+ [cytosol] + L-Xylulose [cytosol]
   Genes: yiaM [B21_03380] and yiaN [B21_03381] and yiaO [B21_03382]

272. D-xylose transport via ABC system (periplasm)
   ATP [cytosol] + H2O [cytosol] + D-Xylose [periplasm] => ADP [cytosol] + H+ [cytosol] + Phosphate [cytosol] + D-Xylose [cytosol]
   Genes: xylF [B21_03369] and vsr and xylH [B21_03371]

273. D-xylose transport in via proton symport (periplasm)
   H+ [periplasm] + D-Xylose [periplasm] => H+ [cytosol] + D-Xylose [cytosol]
   Genes: xylE [B21_03863]

274. Urea transport via facilitate diffusion (periplasm)
   Urea [periplasm] <=> Urea [cytosol]
   Genes: glpF [B21_03761]

275. Uridine transport in via proton symport (periplasm)
   H+ [periplasm] + Uridine [periplasm] => H+ [cytosol] + Uridine [cytosol]
   Genes: nupC [B21_02263] or nupG [B21_02757]

276. L-valine transport via ABC system (periplasm)
   ATP [cytosol] + H2O [cytosol] + L-Valine [periplasm] => ADP [cytosol] + H+ [cytosol] + Phosphate [cytosol] + L-Valine [cytosol]
   Genes: livF [B21_03256] and livG [B21_03257] and livH [B21_03259] and livJ [B21_03262] and livM [B21_03258]

277. L-valine reversible transport via proton symport (periplasm)
   H+ [periplasm] + L-Valine [periplasm] <=> H+ [cytosol] + L-Valine [cytosol]
   Genes: brnQ [B21_00353] or (ygaH [B21_02503] and ygaZ [B21_02502])

278. Quinate transport (periplasm)
   Quinate [periplasm] <=> Quinate [cytosol]

279. Xanthine transport in via proton symport (periplasm)
   H+ [periplasm] + Xanthine [periplasm] => H+ [cytosol] + Xanthine [cytosol]
   Genes: xanP [B21_03464] or ygfO [B21_02677]

280. Xanthine reversible transport (periplasm)
   Xanthine [periplasm] <=> Xanthine [cytosol]

281. 4-hydroxy-L-threonine transport
   4-Hydroxy-L-threonine [periplasm] + H+ [periplasm] <=> 4-Hydroxy-L-threonine [cytosol] + H+ [cytosol]
   Genes: tdcC [B21_02934]

282. 1-deoxy-d-xyluose transport
   1-deoxy-D-xylulose [periplasm] + H+ [periplasm] => 1-deoxy-D-xylulose [cytosol] + H+ [cytosol]

283. D-ribose transport via ABC system (periplasm), EC 3.6.3.17
   ATP [cytosol] + H2O [cytosol] + D-Ribose [periplasm] => ADP [cytosol] + H+ [cytosol] + Phosphate [cytosol] + D-Ribose [cytosol]
   Genes: (yjfF [B21_04063] and ytfQ [B21_04060] and ytfR [B21_04061] and ytfT [B21_04062]) or (rbsA [B21_03580] and rbsB [B21_03582] and rbsC [B21_03581] and rbsD) or (alsA [B21_03919] and alsB [B21_03920] and alsC [B21_03918])

284. L-rhamnose transport via proton symport (periplasm)
   H+ [periplasm] + L-Rhamnose [periplasm] => H+ [cytosol] + L-Rhamnose [cytosol]
   Genes: rhaT [B21_03742]

285. N-Acetyl-D-galactosamine transport via PEP:Pyr PTS  (periplasm)
   N-Acetyl-D-galactosamine [periplasm] + Phosphoenolpyruvate [cytosol] => N Acetyl D galactosamine 6 phosphate [cytosol] + Pyruvate [cytosol]
   Genes: agaV [B21_02949] and agaW [B21_02950] and agaE [B21_02951] and agaF [B21_02952] and agaA [B21_02953]

286. D-glucose transport via ABC system (periplasm), EC 3.6.3.17
   ATP [cytosol] + D-Glucose [periplasm] + H2O [cytosol] => ADP [cytosol] + D-Glucose [cytosol] + H+ [cytosol] + Phosphate [cytosol]
   Genes: mglA [B21_02037] and mglB [B21_02038] and mglC [B21_02036]

287. L-arabinose transport via ABC system (periplasm), EC 3.6.3.17
   L-Arabinose [periplasm] + ATP [cytosol] + H2O [cytosol] => ADP [cytosol] + L-Arabinose [cytosol] + H+ [cytosol] + Phosphate [cytosol]
   Genes: araF [B21_01858] and araG [B21_01857] and araH [B21_01856]

288. L-arabinose transport via proton symport (periplasm)
   L-Arabinose [periplasm] + H+ [periplasm] <=> L-Arabinose [cytosol] + H+ [cytosol]
   Genes: araE [B21_02650]

289. L-arabinose transport via proton antiport (periplasm)
   L-Arabinose [cytosol] + H+ [periplasm] => L-Arabinose [periplasm] + H+ [cytosol]
   Genes: ydeA [B21_01496]

290. Lysine/Cadaverine antiporter (periplasm)
   1,5-Diaminopentane [cytosol] + H+ [periplasm] + L-Lysine [periplasm] => 1,5-Diaminopentane [periplasm] + H+ [cytosol] + L-Lysine [cytosol]
   Genes: cadB [B21_03965]

291. L-lysine transport out via proton antiport (cytoplasm to periplasm)
   H+ [periplasm] + L-Lysine [cytosol] => H+ [cytosol] + L-Lysine [periplasm]
   Genes: argO [B21_02717]

292. L-lysine transport via ABC system (periplasm), EC 3.6.3.21
   ATP [cytosol] + H2O [cytosol] + L-Lysine [periplasm] => ADP [cytosol] + H+ [cytosol] + L-Lysine [cytosol] + Phosphate [cytosol]
   Genes: argT [B21_02195] and hisM [B21_02192] and hisP [B21_02191] and hisQ [B21_02193]

293. L-lysine transport in via proton symport (periplasm)
   H+ [periplasm] + L-Lysine [periplasm] => H+ [cytosol] + L-Lysine [cytosol]
   Genes: lysP [B21_02044]

294. Citrate transport out via proton antiport (periplasm)
   Citrate [cytosol] + H+ [periplasm] => Citrate [periplasm] + H+ [cytosol]

295. Citrate transport via succinate antiport (periplasm)
   Citrate [periplasm] + Succinate [cytosol] => Citrate [cytosol] + Succinate [periplasm]
   Genes: citT [B21_00569]

296. Tartrate/succinate antiporter (periplasm)
   Succinate [cytosol] + L-tartrate [periplasm] <=> Succinate [periplasm] + L-tartrate [cytosol]
   Genes: ttdT [B21_02883]

297. Succinate transport via proton symport (2 H) (periplasm)
   2 H+ [periplasm] + Succinate [periplasm] => 2 H+ [cytosol] + Succinate [cytosol]
   Genes: dctA [B21_03329]

298. Succinate:aspartate antiporter (periplasm)
   L-Aspartate [periplasm] + Succinate [cytosol] => L-Aspartate [cytosol] + Succinate [periplasm]
   Genes: dcuA [B21_03970] or dcuB [B21_03955] or dcuC [B21_00580] Closed in the default model.

299. Succintate transport via proton symport (3 H) (periplasm)
   3 H+ [periplasm] + Succinate [periplasm] => 3 H+ [cytosol] + Succinate [cytosol]
   Genes: dcuB [B21_03955] or dcuA [B21_03970]

300. Succinate transport out via proton antiport (periplasm)
   H+ [periplasm] + Succinate [cytosol] => H+ [cytosol] + Succinate [periplasm]

301. Succinate:fumarate antiporter (periplasm)
   Fumarate [periplasm] + Succinate [cytosol] => Fumarate [cytosol] + Succinate [periplasm]
   Genes: dcuB [B21_03955] or dcuC [B21_00580] or dcuA [B21_03970] Closed in the default model.

302. Succinate:malate antiporter (periplasm)
   L-Malate [periplasm] + Succinate [cytosol] => L-Malate [cytosol] + Succinate [periplasm]
   Genes: dcuA [B21_03970] or dcuB [B21_03955] or dcuC [B21_00580] Closed in the default model.

303. L-malate transport out via proton antiport (periplasm)
   H+ [periplasm] + L-Malate [cytosol] => H+ [cytosol] + L-Malate [periplasm]

304. Malate transport via proton symport (2 H) (periplasm)
   2 H+ [periplasm] + L-Malate [periplasm] => 2 H+ [cytosol] + L-Malate [cytosol]
   Genes: dctA [B21_03329]

305. Malate transport via proton symport (3 H) (periplasm)
   3 H+ [periplasm] + L-Malate [periplasm] => 3 H+ [cytosol] + L-Malate [cytosol]
   Genes: dcuB [B21_03955] or dcuA [B21_03970]

306. Succinate:D-tartrate antiporter (periplasm)
   Succinate [cytosol] + D-tartrate [periplasm] => Succinate [periplasm] + D-tartrate [cytosol]
   Genes: dcuB [B21_03955] Closed in the default model.

307. L-cysteine export via ABC system (cytoplasm to periplasm), EC 3.6.3.21
   ATP [cytosol] + L-Cysteine [cytosol] + H2O [cytosol] => ADP [cytosol] + L-Cysteine [periplasm] + H+ [cytosol] + Phosphate [cytosol]
   Genes: cydC [B21_00897] and cydD [B21_00898]

308. L-cysteine uptake via ABC system (periplasm), EC 3.6.3.21
   ATP [cytosol] + L-Cysteine [periplasm] + H2O [cytosol] => ADP [cytosol] + L-Cysteine [cytosol] + H+ [cytosol] + Phosphate [cytosol]

309. L-cysteine export via facilitated transport
   L-Cysteine [cytosol] => L-Cysteine [periplasm]
   Genes: eamB [B21_02436] or eamA [B21_01503]

310. D-carnitine transport via ABC system (periplasm)
   ATP [cytosol] + D-Carnitine [periplasm] + H2O [cytosol] => ADP [cytosol] + D-Carnitine [cytosol] + H+ [cytosol] + Phosphate [cytosol]
   Genes: proV [B21_02497] and proW [B21_02498] and proX [B21_02499]

311. D-carnitine outward transport (H+ antiport)
   D-Carnitine [periplasm] + H+ [periplasm] <=> D-Carnitine [cytosol] + H+ [cytosol]
   Genes: proP [B21_03943]

312. L-carnitine/D-carnitine antiporter (periplasm)
   D-Carnitine [cytosol] + L-Carnitine [periplasm] => D-Carnitine [periplasm] + L-Carnitine [cytosol]
   Genes: caiT [B21_00043]

313. Formate transport via proton symport (uptake only, periplasm)
   Formate [periplasm] + H+ [periplasm] => Formate [cytosol] + H+ [cytosol]
   Genes: focA [B21_00915] or focB [B21_02346]

314. Formate transport via diffusion (cytoplasm to periplasm)
   Formate [cytosol] => Formate [periplasm]
   Genes: focA [B21_00915] or focB [B21_02346]

315. Lactose transport via proton aniport (periplasm)
   H+ [periplasm] + Lactose [cytosol] => H+ [cytosol] + Lactose [periplasm]
   Genes: setB [B21_02058] or setA [B21_00071] or ydeA [B21_01496]

316. Lactose transport via proton symport (periplasm)
   H+ [periplasm] + Lactose [periplasm] <=> H+ [cytosol] + Lactose [cytosol]
   Genes: lacY [B21_00301]

317. Melibiose transport in via symport (periplasm)
   H+ [periplasm] + Melibiose [periplasm] => H+ [cytosol] + Melibiose [cytosol]
   Genes: melB [B21_03952]

318. Melibiose transport in via antiport (periplasm)
   H+ [periplasm] + Melibiose [cytosol] => H+ [cytosol] + Melibiose [periplasm]
   Genes: ydeA [B21_01496]

319. Glutathione export via ABC system (cytoplasm to periplasm)
   ATP [cytosol] + Reduced glutathione [cytosol] + H2O [cytosol] => ADP [cytosol] + Reduced glutathione [periplasm] + H+ [cytosol] + Phosphate [cytosol]
   Genes: cydC [B21_00897] and cydD [B21_00898]

320. Reduced glutathione via ABC system (periplasm)
   ATP [cytosol] + Reduced glutathione [periplasm] + H2O [cytosol] => ADP [cytosol] + Reduced glutathione [cytosol] + H+ [cytosol] + Phosphate [cytosol]
   Genes: gsiA [B21_00813] and gsiB [B21_00814] and gsiC [B21_00815] and gsiD [B21_00816]

321. Spermidine transport via ABC system (periplasm), EC 3.6.3.31
   ATP [cytosol] + H2O [cytosol] + Spermidine [periplasm] => ADP [cytosol] + H+ [cytosol] + Phosphate [cytosol] + Spermidine [cytosol]
   Genes: (potA [B21_01132] and potB [B21_01131] and potC [B21_01130] and potD [B21_01129]) or (ydcS [B21_01408] and ydcT [B21_01409] and ydcU [B21_01410] and ydcV [B21_01411])

322. Spermidine transport out via proton antiport (periplasm)
   H+ [periplasm] + Spermidine [cytosol] => H+ [cytosol] + Spermidine [periplasm]
   Genes: mdtI [B21_01558] and mdtJ [B21_01559]

323. L-threonine transport via ABC system (periplasm)
   ATP [cytosol] + H2O [cytosol] + L-Threonine [periplasm] => ADP [cytosol] + H+ [cytosol] + Phosphate [cytosol] + L-Threonine [cytosol]
   Genes: livF [B21_03256] and livG [B21_03257] and livH [B21_03259] and livJ [B21_03262] and livM [B21_03258]

324. L-threonine efflux transport via proton antiport (periplasm)
   H+ [periplasm] + L-Threonine [cytosol] => H+ [cytosol] + L-Threonine [periplasm]
   Genes: rhtA [B21_00797] or rhtC [B21_03651]

325. L-threonine reversible transport via proton symport (periplasm)
   H+ [periplasm] + L-Threonine [periplasm] <=> H+ [cytosol] + L-Threonine [cytosol]
   Genes: tdcC [B21_02934]

326. L-threonine  via sodium symport (periplasm)
   Sodium [periplasm] + L-Threonine [periplasm] => Sodium [cytosol] + L-Threonine [cytosol]
   Genes: sstT [B21_02909]

327. D-arabinose transport via proton symport (periplasm)
   D Arabinose [periplasm] + H+ [periplasm] <=> D Arabinose [cytosol] + H+ [cytosol]
   Genes: araE [B21_02650]

328. D-arabinose transport via proton antiport (periplasm)
   D Arabinose [cytosol] + H+ [periplasm] => D Arabinose [periplasm] + H+ [cytosol]
   Genes: ydeA [B21_01496]

329. D-arabinose transport via ABC system (periplasm)
   D Arabinose [periplasm] + ATP [cytosol] + H2O [cytosol] => ADP [cytosol] + D Arabinose [cytosol] + H+ [cytosol] + Phosphate [cytosol]
   Genes: araF [B21_01858] and araG [B21_01857] and araH [B21_01856]